# serpin A
KEGG ortholog K04525
Symbol: SERPINA

Pathways:
- map04900 (map04900)

Diseases:
- Corticosteroid-binding globulin (CBG) deficiency (H01163)

Functional classification:
- KEGG Orthology (KO) > Brite Hierarchies > Protein families: metabolism > Peptidases and inhibitors
- Peptidases and inhibitors > Peptidase inhibitors > Family I4: serpin family

Genes in model organisms:
- Homo sapiens (human): SERPINA3, SERPINA12, SERPINA11, SERPINA9, SERPINA2, SERPINA10, SERPINA4, SERPINA6
- Mus musculus (house mouse): Serpina6, Serpina3c, Serpina16, Serpina3k, Serpina3g, Serpina3n, Serpina3m, Serpina10, Serpina3f, Serpina3j, Serpina3b, Serpina11, Serpina3i, Serpina12, Serpina1f, Serpina9, Serpina3a
- Rattus norvegicus (rat): Serpina3a, Serpina10, Serpina12, Serpina4, Serpina3c, Serpina3n, Serpina6, Serpina16, Serpina9, Serpina3m, Serpina3j, Serpina3l, Serpina1f, Serpina11, Serpina1fl1
- Danio rerio (zebrafish): serpina10b, zgc:174260, serpina1l, serpina1, serpina7, serpina10a, si:ch211-186e20.7, zgc:174259

Cross-references:
- GO: 0004867

References:
- Rubin H et al. Cloning, expression, purification, and biological activity of recombinant native and variant human alpha 1-antichymotrypsins. J Biol Chem 265:1199-207 (1990) PMID:2404007
